Reaction: O2 + 1,2-Dihydroxy-7-hydroxymethylnaphthalene <-> 2-Hydroxy-7-hydroxymethylchromene-2-carboxylate (SABIO-RK)